Organism: Homo sapiens
Source: CollecTRI2
Regulator class: candidate transcription cofactor
Content: signed links from curated resources and from text mining of abstracts (ExTRI2); counts in brackets are statements of an increase or a decrease

Activated targets (1):
- ANGPTL3 (angiopoietin like 3): ExTRI2 (2 up, 0 down); PMID 12671033, 12672813

Repressed targets (2):
- NAA10 (N-alpha-acetyltransferase 10, NatA catalytic subunit): ExTRI2; PMID 32042062
- NAA15 (N-alpha-acetyltransferase 15, NatA auxiliary subunit): ExTRI2; PMID 32042062

Regulator: NAA50 (N-alpha-acetyltransferase 50, NatE catalytic subunit)
